Text mining of the figure suggests these Homo sapiens genes: S100A9, AGER, MOK, PIK3CA, PIK3CB, PIK3CD, PIK3CG, PIK3R3, PIK3R4, PIK3R5, PIK3R6, PIK3R1, PIK3R2, AKT1, AKT2, AKT3

Caption: In the pulmonary vasculature, hypoxia not only increases numbers of neutrophils but also enhances the ability of these cells to adhere to ECs. These neutrophils release S100A9, which binds to RAGE receptors on ECs, and activates the RAGE‐PI3K‐AKT signaling pathway. This process further induces endothelial cell proliferation and vascular remodeling, contributing to the progression of PH. Thus, it is reasonably to speculate for that targeting S100A9 might be beneficial for patients with PH
Paper: Neutrophil–Endothelium Interaction Mediated by S100A9 Promotes Pulmonary Vascular Remodeling During Pulmonary Hypertension. Yu Guo, et al. Adv Sci (Weinh). 2025 Aug;12(31). PMC12376707, F8
Pathway figure: In the pulmonary vasculature, hypoxia not only increases numbers of neutrophils but also enhances the ability of these cells to adhere to ECs
